MNXR119684: pretenellin A pentaketide synthase

Reaction: 2 S-adenosyl-L-homocysteine + 4 CO2 + a 6,8-dimethyl-3-oxo-4,6-decadienoyl-[acp] + 4 NADP(+) + 5 CoA + 3 H2O = acetyl-CoA + 4 malonyl-CoA + 2 S-adenosyl-L-methionine + 6 H(+) + 4 NADPH + a soluble [acyl-carrier protein]
Mass and charge balanced.
Compounds:
- S-adenosyl-L-homocysteine (MNXM1102167; chebi:57856), C14H20N6O5S, charge 0, SMILES NC1=NC=NC2=C1N=CN2[C@@H]1O[C@H](CSCC[C@H]([NH3+])C(=O)[O-])[C@@H](O)[C@H]1O
- CO2 (MNXM13; chebi:16526), CO2, charge 0, SMILES O=C=O
- a 6,8-dimethyl-3-oxo-4,6-decadienoyl-[acp] (MNXM147857; metacycM:CPD-17125), C26H41N3O10PS*2, charge -1, SMILES [*]N[C@@H](COP(=O)([O-])OCC(C)(C)[C@@H](O)C(=O)NCCC(=O)NCCSC(=O)CC(=O)/C=C/C(C)=C/C(C)CC)C([*])=O
- NADP(+) (MNXM5; chebi:58349), C21H25N7O17P3, charge -3, SMILES NC(=O)C1=CC=C[N+]([C@@H]2O[C@H](COP(=O)([O-])OP(=O)([O-])OC[C@H]3O[C@@H](N4C=NC5=C4N=CN=C5N)[C@H](OP(=O)([O-])[O-])[C@@H]3O)[C@@H](O)[C@H]2O)=C1
- CoA (MNXM727276; chebi:57287), C21H32N7O16P3S, charge -4, SMILES CC(C)(COP(=O)([O-])OP(=O)([O-])OC[C@H]1O[C@@H](N2C=NC3=C2N=CN=C3N)[C@H](O)[C@@H]1OP(=O)([O-])[O-])[C@@H](O)C(=O)NCCC(=O)NCCS
- H2O (WATER; mnx:WATER), H2O, charge 0, SMILES [H]O[H]
- acetyl-CoA (MNXM1104266; chebi:57288), C23H34N7O17P3S, charge -4, SMILES CC(=O)SCCNC(=O)CCNC(=O)[C@H](O)C(C)(C)COP(=O)([O-])OP(=O)([O-])OC[C@H]1O[C@@H](N2C=NC3=C2N=CN=C3N)[C@H](O)[C@@H]1OP(=O)([O-])[O-]
- malonyl-CoA (MNXM1106093; chebi:57384), C24H33N7O19P3S, charge -5, SMILES CC(C)(COP(=O)([O-])OP(=O)([O-])OC[C@H]1O[C@@H](N2C=NC3=C2N=CN=C3N)[C@H](O)[C@@H]1OP(=O)([O-])[O-])[C@@H](O)C(=O)NCCC(=O)NCCSC(=O)CC(=O)[O-]
- S-adenosyl-L-methionine (MNXM1363767; chebi:59789), C15H23N6O5S, charge 1, SMILES C[S+](CC[C@H]([NH3+])C(=O)[O-])C[C@H]1O[C@@H](N2C=NC3=C2N=CN=C3N)[C@H](O)[C@@H]1O
- H(+) (MNXM1; mnx:PROTON), H, charge 1, SMILES [H+]
- NADPH (MNXM738702; chebi:57783), C21H26N7O17P3, charge -4, SMILES NC(=O)C1=CN([C@@H]2O[C@H](COP(=O)([O-])OP(=O)([O-])OC[C@H]3O[C@@H](N4C=NC5=C4N=CN=C5N)[C@H](OP(=O)([O-])[O-])[C@@H]3O)[C@@H](O)[C@H]2O)C=CC1
- a soluble [acyl-carrier protein] (MNXM740695; metacycM:ACP), C14H25N3O8PS*2, charge -1, SMILES [*]N[C@@H](COP(=O)([O-])OCC(C)(C)[C@@H](O)C(=O)NCCC(=O)NCCS)C([*])=O
EC numbers: 2.3.1

The same reaction in each source database:
- MetaCyc RXN-15885 (pretenellin A pentaketide synthase): 2 S-adenosyl-L-methionine + 4 malonyl-CoA + acetyl-CoA + a soluble [acyl-carrier protein] + 4 NADPH + 6 H+ => a 6,8-dimethyl-3-oxo-4,6-decadienoyl-[acp] + 2 S-adenosyl-L-homocysteine + 5 coenzyme A + 4 CO2 + 3 H2O + 4 NADP+
